conserved hypothetical protein (PA2483); also called yhbW

Organism: Pseudomonas aeruginosa PAO1
Location: Cytoplasmic
General function: oxidation-reduction process
Specific function: oxidoreductase activity, acting on paired donors, with incorporation or reduction of molecular oxygen